MNXR154445: 1-acylglycerol-3-phosphateO-acyl transferase1(C18:1,C18:2)

Reaction: Lysophosphatidic acid(plasmodium,C18:1) + (9Z,12Z)-octadecadienoyl-CoA = Phosphatidic acid(plasmodium,C18:1,C18:2) + CoA
Not balanced or not checked.
Compounds:
- Lysophosphatidic acid(plasmodium,C18:1) (MNXM1092558; biggM:alpa_pf_18_1)
- (9Z,12Z)-octadecadienoyl-CoA (MNXM735506; chebi:57383), C39H62N7O17P3S, charge -4, SMILES CCCCC/C=C\C/C=C\CCCCCCCC(=O)SCCNC(=O)CCNC(=O)[C@H](O)C(C)(C)COP(=O)([O-])OP(=O)([O-])OC[C@H]1O[C@@H](N2C=NC3=C2N=CN=C3N)[C@H](O)[C@@H]1OP(=O)([O-])[O-]
- Phosphatidic acid(plasmodium,C18:1,C18:2) (MNXM1093604; biggM:pa_pf_18_1_18_2)
- CoA (MNXM727276; chebi:57287), C21H32N7O16P3S, charge -4, SMILES CC(C)(COP(=O)([O-])OP(=O)([O-])OC[C@H]1O[C@@H](N2C=NC3=C2N=CN=C3N)[C@H](O)[C@@H]1OP(=O)([O-])[O-])[C@@H](O)C(=O)NCCC(=O)NCCS

The same reaction in each source database:
- BiGG AGPAT1_18_1_18_6 (1-acylglycerol-3-phosphateO-acyl transferase1(C18:1,C18:2)): Coenzyme A + Phosphatidic acid(plasmodium,C18:1,C18:2) = Linoleic coenzyme A + Lysophosphatidic acid(plasmodium,C18:1)
